RINT1 (RAD50 interactor 1)
Signalling relations curated in SPIKE. Organism: Homo sapiens.

- Interacts with: RAD50 (Y2H) [PMID 11096100, 17470549]; ZW10 (Y2H) [PMID 15029241, 17145710]; XPNPEP1 (Y2H) [PMID 16169070, 17145710]; GFI1B (Y2H) [PMID 16713569, 17145710]; RBL2 (Y2H) [PMID 17470549]; BNIP3L (Y2H) [PMID 16169070, 17145710]; SPTBN1 (Y2H) [PMID 16169070, 17145710]